eif4ea (ZFIN:ZDB-GENE-040413-1)
Organism: Danio rerio
Type: Gene Ontology causal activity model

Annotated activities:
- eif4ea has RNA 7-methylguanosine cap binding [PMID 14701818]
- eif4ea acts causally upstream of or within translational initiation [PMID 14701818]
- eif4ea has translation initiation factor activity [PMID 14701818]